Ponce-de-Léon2013 - Genome scale metabolic model for Blattabacterium cuenoti (iMP240) (BioModels MODEL1311070000): Glutamate metabolism
Organism: Blattabacterium cuenoti
3 reactions and 4 genes.

1. glutaminase (GLUN), EC 3.5.1.2
   L-Glutamine_C5H10N2O3 + H2O_H2O => L-Glutamate_C5H8NO4 + Ammonium_H4N  (cytosol)
   Genes: BLBBGE_316 and BLBBGE_317

2. L-alanine transaminase (ALATA_L), EC 2.6.1.2
   2-Oxoglutarate_C5H4O5 + L-Alanine_C3H7NO2 <=> L-Glutamate_C5H8NO4 + Pyruvate_C3H3O3  (cytosol)
   Genes: BLBBGE_455

3. glutamate dehydrogenase (NADP) (GLUDy), EC 1.4.1.4
   L-Glutamate_C5H8NO4 + H2O_H2O + Nicotinamide adenine dinucleotide phosphate_C21H25N7O17P3 <=> 2-Oxoglutarate_C5H4O5 + H+_H + Nicotinamide adenine dinucleotide phosphate - reduced_C21H26N7O17P3 + Ammonium_H4N  (cytosol)
   Genes: BLBBGE_121